Organism: Renibacterium salmoninarum (strain ATCC 33209 / DSM 20767 / JCM 11484 / NBRC 15589 / NCIMB 2235)

Sub-pathway: sn-glycerol 3-phosphate from glycerol
Step 1 of 1: Glycerol kinase, gene glpK (RSal33209_1948), UniProt A9WS93, EC 2.7.1.30
  glycerol + ATP = sn-glycerol 3-phosphate + ADP + H(+) [RHEA:21644]
  Regulation: Inhibited by fructose 1,6-bisphosphate (FBP).
  Function: Key enzyme in the regulation of glycerol uptake and metabolism. Catalyzes the phosphorylation of glycerol to yield sn-glycerol 3-phosphate.
  Evidence for the pathway: by sequence model

Pathway: glycerol degradation via glycerol kinase pathway (polyol metabolism) in Renibacterium salmoninarum (strain ATCC 33209 / DSM 20767 / JCM 11484 / NBRC 15589 / NCIMB 2235).
